A compound

Properties:
* Formula: C13H12O4
* Exact mass: 232.0736
* Mol weight: 232.23

Reactions:
* 6-Hydroxymusizin carboxylate <=> this compound + CO2 (R13623, EC 3.1.2.35)
* 6-Hydroxymusizin-2-carbonyl-[acyl-carrier protein] + H2O <=> this compound + CO2 + Acyl-carrier protein (R13624, EC 3.1.2.35)

The compound described above: 6-Hydroxymusizin
KEGG compound C23125
Also called: (1,6,8-Trihydroxynaphthalen-2-yl)ethan-1-one

Cross-references:
* PubChem: 522705641
